Reaction: reduced [NADPH--hemoprotein reductase] (MNXM1090405) + progesterone (MNXM730474) + O2 (MNXM735438) = oxidized [NADPH--hemoprotein reductase] (MNXM1090406) + 17alpha-hydroxyprogesterone (MNXM730450) + H2O (WATER)
Not balanced or not checked.
Compounds:
- reduced [NADPH--hemoprotein reductase] (MNXM1090405; rheaG:11964)
- progesterone (MNXM730474; chebi:17026), C21H30O2, charge 0, SMILES CC(=O)[C@H]1CC[C@H]2[C@@H]3CCC4=CC(=O)CC[C@]4(C)[C@H]3CC[C@]12C
- O2 (MNXM735438; chebi:15379), O2, charge 0, SMILES O=O
- oxidized [NADPH--hemoprotein reductase] (MNXM1090406; rheaG:11965)
- 17alpha-hydroxyprogesterone (MNXM730450; chebi:17252), C21H30O3, charge 0, SMILES CC(=O)[C@@]1(O)CC[C@H]2[C@@H]3CCC4=CC(=O)CC[C@]4(C)[C@H]3CC[C@@]21C
- H2O (WATER; mnx:WATER), H2O, charge 0, SMILES [H]O[H]

The same reaction in each source database:
- Rhea: progesterone + reduced [NADPH--hemoprotein reductase] + O2 = 17alpha-hydroxyprogesterone + oxidized [NADPH--hemoprotein reductase] + H2O + H(+)

Names: steroid 17alpha-monooxygenase
EC numbers: 1.14.14.19 (steroid 17alpha-monooxygenase)
Source identifiers: Rhea 46308
MetaNetX MNXR168847
